EC 2.7.1.218: fructoselysine 6-kinase

Class: Transferases (EC 2.-.-.-) > Transferring phosphorus-containing groups (EC 2.7.-.-) > Phosphotransferases with an alcohol group as acceptor (EC 2.7.1.-)
Reaction catalysed:
- N(6)-(D-fructosyl)-L-lysine + ATP = N(6)-(6-phospho-D-fructosyl)-L-lysine + ADP + H(+)
Rhea reactions: N(6)-(D-fructosyl)-L-lysine + ATP = N(6)-(6-phospho-D-fructosyl)-L-lysine + ADP + H(+) (RHEA:28378)
Comments:
- The enzyme, characterized from the bacterium Escherichia coli, has very little activity with fructose.
Pathways recorded on its proteins:
- Carbohydrate metabolism; fructoselysine degradation; D-glucose 6-phosphate and lysine from fructoselysine (3)

Swiss-Prot proteins (3 in 3 organisms):
- Escherichia coli (strain K12): frlD (P45543)
- Escherichia coli O157:H7: frlD (Q8X839)
- Shigella flexneri: frlD (Q83JB1)
